A KEGG ortholog group

[Pathways]
* ABC transporters (map02010)

[Functional classification]
* KEGG Orthology (KO) > Brite Hierarchies > Protein families: signaling and cellular processes > Transporters
* Transporters > ABC transporters, prokaryotic type > Saccharide, polyol, and lipid transporters > Maltose/maltodextrin transporter
* Transporters > ABC transporters, prokaryotic type > Saccharide, polyol, and lipid transporters > Maltose transporter
* Transporters > ABC transporters, prokaryotic type > Saccharide, polyol, and lipid transporters > Arabinogalactan oligomer/maltooligosaccharide transport system
* Transporters > ABC transporters, prokaryotic type > Saccharide, polyol, and lipid transporters > Raffinose/stachyose/melibiose transporter
* Transporters > ABC transporters, prokaryotic type > Saccharide, polyol, and lipid transporters > Alpha-glucoside transporter
* Transporters > ABC transporters, prokaryotic type > Saccharide, polyol, and lipid transporters > Glucose/mannose transporter
* Transporters > ABC transporters, prokaryotic type > Saccharide, polyol, and lipid transporters > Trehalose/maltose transporter
* Transporters > ABC transporters, prokaryotic type > Saccharide, polyol, and lipid transporters > Cellobiose transporter
* Transporters > ABC transporters, prokaryotic type > Saccharide, polyol, and lipid transporters > N,N'-Diacetylchitobiose transporter
* Transporters > ABC transporters, prokaryotic type > Saccharide, polyol, and lipid transporters > L-Arabinose/D-xylose transporter
* Transporters > ABC transporters, prokaryotic type > Saccharide, polyol, and lipid transporters > Fructooligosaccharide transporter
* Transporters > ABC transporters, prokaryotic type > Saccharide, polyol, and lipid transporters > Putative sorbitol/mannitol transporter
* Transporters > ABC transporters, prokaryotic type > Saccharide, polyol, and lipid transporters > Arabinooligosaccharide transporter
* Transporters > ABC transporters, prokaryotic type > Saccharide, polyol, and lipid transporters > Polygalacturonan/rhamnogalacturonan transporter
* Transporters > ABC transporters, prokaryotic type > Saccharide, polyol, and lipid transporters > Pectin-derived oligosaccharide transporter
* Transporters > ABC transporters, prokaryotic type > Saccharide, polyol, and lipid transporters > Putative multiple sugar transporter

The ortholog described above: multiple sugar transport system ATP-binding protein
KEGG ortholog K10112
Symbol: msmX, msmK, malK, sugC, ggtA, msiK
EC: 7.5.2.-

[Genes in model organisms]
* Bacillus subtilis subsp. subtilis 168: yurJ, msmX
* Mycobacterium tuberculosis H37Rv: sugC, Rv2038c
* Pseudomonas aeruginosa PAO1: PA3187
* Synechocystis sp. PCC 6803: ggtA, malK

[Cross-references]
* COG: COG3839
* TC: 3.A.1.1

[References]
* Schneider E. ABC transporters catalyzing carbohydrate uptake. Res Microbiol 152:303-10 (2001) doi:10.1016/S0923-2508(01)01201-3
* Bedouelle H and Hofnung M. A DNA sequence containing the control regions of the malEFG and malK-lamB operons in Escherichia coli K12. Mol Gen Genet 185:82-7 (1982) PMID:6283312
* Schneider E et al. Completion of the nucleotide sequence of the 'maltose B' region in Salmonella typhimurium: the high conservation of the malM gene suggests a selected physiological role for its product. Biochim Biophys Acta 1129:223-7 (1992) PMID:1730061
* Gilson E et al. malM, a new gene of the maltose regulon in Escherichia coli K12. I. malM is the last gene of the malK-lamB operon and encodes a periplasmic protein. J Mol Biol 191:303-11 (1986) PMID:2434655
* Szmelcman S et al. Maltose transport in Escherichia coli K12. A comparison of transport kinetics in wild-type and lambda-resistant mutants as measured by fluorescence quenching. Eur J Biochem 65:13-9 (1976) PMID:776623
* Hagemann M et al. The ggtA gene encodes a subunit of the transport system for the osmoprotective compound glucosylglycerol in Synechocystis sp. strain PCC 6803. J Bacteriol 179:714-20 (1997) PMID:9006025 [Synechocystis]
* Schlosser A et al. Characterization of the binding protein-dependent cellobiose and cellotriose transport system of the cellulose degrader Streptomyces reticuli. Appl Environ Microbiol 65:2636-43 (1999) doi:10.1128/AEM.65.6.2636-2643.1999
* Stein MA et al. Cloning, nucleotide sequence, and overexpression of smoS, a component of a novel operon encoding an ABC transporter and polyol dehydrogenases of Rhodobacter sphaeroides Si4. J Bacteriol 179:6335-40 (1997) PMID:9335280
* Webb AJ et al. Two closely related ABC transporters in Streptococcus mutans are involved in disaccharide and/or oligosaccharide uptake. J Bacteriol 190:168-78 (2008) doi:10.1128/JB.01509-07
* Mikkat S and Hagemann M. Molecular analysis of the ggtBCD gene cluster of Synechocystis sp. strain PCC6803 encoding subunits of an ABC transporter for osmoprotective compounds. Arch Microbiol 174:273-82 (2000) doi:10.1007/s002030000201
* Kalscheuer R et al. Trehalose-recycling ABC transporter LpqY-SugA-SugB-SugC is essential for virulence of Mycobacterium tuberculosis. Proc Natl Acad Sci U S A 107:21761-6 (2010) doi:10.1073/pnas.1014642108
